Pathway figure: Cross-talk of mTOR with other signaling pathways
Paper: mTOR Cross-Talk in Cancer and Potential for Combination Therapy. Fabiana Conciatori, et al. Cancers (Basel). 2018 Jan;10(1):23. PMC5789373, F2
Possible Homo sapiens genes, matched automatically to the figure's text: PTEN, TSC1, RHEB, TSC2, MDM2, SKI
Possible Mus musculus genes, matched automatically to the figure's text: ras, Pten, Tsc1, Rheb, Tsc2, Hif1a, Mdm2, Ski

Caption: Cross-talk of mTOR with other signaling pathways. The RAS/Mitogen Activated Protein Kinase (MAPK) and phosphoInositide3-Kinase (PI3K)/mTOR pathways respond to extracellular and intracellular stimuli and they extensively cross-talk to both positively and negatively regulate each other. Growth factors bind Receptor Tyrosine Kinases (RTK), which activate both MAPK and PI3K pathway, by regulating a cascade of phosphorylations. Activated MAPK signaling both positively and negatively regulates the activity of members of PI3K/mTOR pathway, by interfering with the assembly of Tuberous Sclerosis Complexes (TSC) 1-TSC2 complex. Activated PI3K phosphorylates PhosphatidylInositol Phosphate (PIP) 2 to generate membrane-bound PIP3, which in turn activates AKT. mTORC1 and mTORC2 activation regulates cell survival, proliferation, motility, angiogenesis, translation and metabolism. Black arrows represent positive signaling, whereas the red ones represent negative regulations.
